A KEGG ortholog group

Name of this ortholog: chemotactic signal transduction system substrate-binding protein CosB
KEGG ortholog K23316
Symbol: cosB
